Signed pathway graph from Reactome. Organism: Homo sapiens.

- HLA-C Cw4 (group I) activates or gives rise to (+) HLA-C group 1 interacting with KIR2DL2/3
- CD226 bound to nectin-like 5 is a complex of UniProt:P15151-1 PVR subunit 21 417 21-417, UniProt:Q15762 CD226 subunit 19 336 19-336
- MHC Class I interacting with CD160 is a complex of CD160
- Nectin-like 5 bound to CD96 is a complex of UniProt:P15151-1 PVR subunit 21 417 21-417, CD96
- CRTAM bound to NECL2 is a complex of CRTAM, UniProt:Q92692-1 PVRL2 subunit 32 538 32-538
- Complex of CD19, CD81, CD225 and CD21 with C3d-bound Antigen is a complex of Complex of CD19, CD81, CD225 and CD21, C3d complexed with antigen
- Integrin CD11a-CD18 (LFA-1) activates or gives rise to (+) ICAM bound to integrin CD11a-CD18
- HLA-C group 2 interacting with KIR2DS1 is a complex of KIR2DS1 complexed with DAP12, HLA-C Cw3 (group 2)
- HLA-C group 1 interacting with KIR2DS2 is a complex of KIR2DS2 complexed with DAP12, HLA-C Cw4 (group I)
- HLA Bw4 interacting with KIR3DL1 is a complex of KIR3DL1, HLA-Bw4
- HLA-A3 interacting with KIR3DL2 is a complex of HLA-A3, KIR3DL2
- E-cadherin bound to KLRG1 is a complex of KLRG1, CDH1
- LILR-interacting MHC Class I molecules activates or gives rise to (+) MHC Class I interacting with LILRs
- Antigen-bound antibody bound to lymphoid Fc gamma receptors is a complex of Antigen-antibody complex, Lymphoid-expressed Fc-gamma receptors
- NKG2D complexed with DAP10 activates or gives rise to (+) Ligand interacting with NKG2D
- L-selectin interacting with known ligands is a complex of SELL
- TCR interacting with antigen-bearing MHC Class I is a complex of MHC Class I bearing antigen peptide, T-cell receptor complex with CD8
- CD40 complexed with CD40L is a complex of CD40LG, UniProt:P25942-1 CD40 subunit 21 277 subunit 21 277 subunit 21 277 21-277, UniProt:P25942-1 CD40 subunit 21 277 subunit 21 277 21-277, UniProt:P25942-1 CD40 subunit 21 277 21-277
- HLA-C group 2 interacting with KIR2DL1 is a complex of HLA-C Cw3 (group 2), UniProt:P43626 KIR2DL1 subunit 22 348 22-348
- HLA-E interacting with NKG2A-CD94 heterdimer is a complex of UniProt:Q13241-1 KLRD1 subunit 1 179 1-179, UniProt:P26715-1 KLRC1 subunit 1 233 1-233, HLA-E
- CXADR bound to JAML is a complex of UniProt:Q86YT9-1 AMICA1 subunit 20 394 20-394, CXADR
- CD200 bound to CD200R is a complex of UniProt:P41217 CD200 subunit 31 278 31-278, UniProt:Q8TD46 CD200R1 subunit 29 325 29-325
- HLA-G interacting with KIR2DL4 is a complex of UniProt:Q99706 KIR2DL4 subunit 22 377 22-377, HLA-G
- VLA-4 bound to VCAM-1 is a complex of VCAM1, VLA-4
- MadCAM inetracting with Integrin alpha-4 beta-7 is a complex of Integrin alpha-4 beta-7,  19-406, UniProt:Q13477-1 MADCAM1 subunit 19 406 19-406
- CD226 bound to Nectin 2 is a complex of  32-538, UniProt:Q92692-1 PVRL2 subunit 32 538 32-538, UniProt:Q15762 CD226 subunit 19 336 19-336

Genes (28): CD160, CD200, CD200R1, CD226, CD40, CD40LG, CD96, CDH1, CRTAM, CXADR, HLA-C, HLA-E, HLA-G, JAML, KIR2DL1, KIR2DL2, KIR2DL4, KIR2DS1, KIR2DS2, KIR3DL1, KIR3DL2, KLRC1, KLRD1, KLRG1, MADCAM1, PVR, SELL, VCAM1

Pathway: Immunoregulatory interactions between a Lymphoid and a non-Lymphoid cell